Candidate Homo sapiens genes, from OCR of the figure and alias matching: INSR, PC, IRS1

Caption: The role of ectopic lipids in insulin resistance. Under conditions of overnutrition or defective adipocyte fatty acid metabolism, lipids can be redistributed from eutopic sites (adipose tissue) to ectopic storage sites (liver and muscle) and lead to impaired insulin signaling, insulin resistance, and T2D. Lipid-induced hepatic insulin resistance may result from activation of the DAG–PKCε axis and the consequent inhibition of INSR signaling through inhibitory phosphorylation of INSR at Thr1160. This leads to impaired insulin stimulation of hepatic glycogen synthesis, impaired transcriptional upregulation of de novo lipogenic genes, and impaired transcriptional downregulation of gluconeogenic genes. Skeletal muscle insulin resistance, caused by increases in intramyocellular ectopic lipid, impairs insulin-stimulated glucose transport and glycogen synthesis through the activation of the DAG–PKCθ axis and the consequent inhibition of the PI3K pathway through inhibitory phosphorylation of IRS1. Abbreviations: DAG, diacylglycerol; FA, fatty acid; FAO, fatty acid oxidation; INSR, insulin receptor; IRK, insulin receptor kinase; IRS1, insulin receptor substrate 1; LCCoA, long-chain CoA; PI3K, phosphoinositide 3-kinase; PKC, protein kinase C; Ser/Thr, serine/threonine; T2D, type 2 diabetes; TAG, triglyceride; Thr1160, threonine 1160.
Paper: Emerging Pharmacological Targets for the Treatment of Nonalcoholic Fatty Liver Disease, Insulin Resistance, and Type 2 Diabetes. Leigh Goedeke, et al. Annu Rev Pharmacol Toxicol. ;59:65-87. PMC7198260, F2
Pathway figure: Ectopic lipids in insulin resistance
